Relations of Homo sapiens ZNF675 in Comparative Toxicogenomics Database, through Pathway Commons

ZNF675 is affected by Lactic Acid [PMID 30851411]; N(alpha)-methyl-L-tryptophan [PMID 31054353]; benzo[a]pyrene [PMID 21632981, 27901495, 32234424]; cisplatin [PMID 27392435]; copper(II) sulfate [PMID 19549813]; doxorubicin [PMID 29803840]; ethyl methanesulfonate [PMID 23649840]; formaldehyde [PMID 20655997, 23649840]; isotretinoin [PMID 20436886]; methyl methanesulfonate [PMID 23649840]; o-anisidine [PMID 28089782]; ozone [PMID 35430440]; sodium arsenite [PMID 34032870]; urethane [PMID 28818685]; valproic acid [PMID 23179753].